Regulon: RL3595 regulon
Organism: Rhizobium etli CFN 42
Source: RegPrecise 3
Regulator type: Transcription factor
Regulation mode: repressor
Size: 3 genes in 2 operons
Method: comparative genomics reconstruction; positions are relative to the first gene's start codon
Biological process: Sugar utilization
Regulator family: LacI
Regulog: RL3595 - Rhizobiales

Regulated operons:
- RL3595. Site: TATTGGGAACGTTCCCACTA at -108 (score 6.9). Genes: RL3595 (RHE_CH03150): Putative regulator of PF00701, LacI family.
- PF00701-PF00083. Site: TAGTGGGAACGTTCCCAATA at -73 (score 6.9). Genes: PF00701 (RHE_CH03149): Dihydrodipicolinate synthase-like protein; PF00083 (RHE_CH03148): Putative sugar phosphate permease, MFS superfamily.
